# Tripartite motif-containing protein 5 (gene TRIM5, UniProt Q9C035, HMDBP09321, locus 11p15); also called RING finger protein 88

Organism: Homo sapiens
Type: enzyme
EC: 2.3.2.27
Location: Cytoplasm; P-body
General function: Involved in zinc ion binding
Specific function: Isoform Alpha is a retrovirus restriction factor, which mediates species-specific, early block to retrovirus infection. Targets retroviral capsid soon after entry into the cell, and prevents reverse transcription of the virus RNA genome. Isoform Alpha trimers may make multiple contacts with the hexameric lattice of CA proteins which constitute the surface of retrovirion core, and somehow inactivate the virus. Restricts efficiently infection by N-MLV, but not HIV-1. May have E3 ubiquitin-protein ligase activity
Domains: zf-C3HC4 (PF00097), zf-B_box (PF00643), SPRY (PF00622)

## Associated metabolites
Adenosine monophosphate; Pyrophosphate; Adenosine triphosphate; Phosphate; SIVMac

## Gene Ontology
Component: cell part; intracellular
Function: ion binding; cation binding; metal ion binding; binding; transition metal ion binding; zinc ion binding; protein binding

## References
PMID 14702039, PMID 15489334, PMID 18691976, PMID 16554811, PMID 11331580, PMID 15249690, PMID 16401428, PMID 12878161, PMID 16254380, PMID 16474118, PMID 16809279, PMID 16808955, PMID 16643975, PMID 16956947